BAZ2A (bromodomain adjacent to zinc finger domain, 2A)
Signalling relations curated in SPIKE. Organism: Homo sapiens.

- Member of: NorC (complex)
- Upstream: ATR regulates (effect not stated) BAZ2A by phosphorylation. QIN [Mu 2007, PMID 17478428]
- Upstream: ATM regulates (effect not stated) BAZ2A by phosphorylation [Matsuoka 2007, PMID 17525332]
- Interacts with: MTTP [PMID 17474147]; NCK1 [PMID 17474147]; FYN [PMID 17474147]; GRB2 [PMID 17474147]; BAZ1B (Y2H) [PMID 17145710]; ABL1 [PMID 17474147]; FBL (Y2H) [PMID 17145710]; SLK [PMID 17474147]; DCHS1 [PMID 16514417]